Pathway: pentose phosphate pathway
Organism: Oryza sativa subsp. japonica (Rice)

Class: Carbohydrate degradation

Sub-pathway: D-ribulose 5-phosphate from D-glucose 6-phosphate (oxidative stage)
Step 2 of 3: Probable 6-phosphogluconolactonase 1, gene Os03g0416500, UniProt Q75IV7, EC 3.1.1.31
  6-phospho-D-glucono-1,5-lactone + H2O = 6-phospho-D-gluconate + H(+) [RHEA:12556]
  Function: Hydrolysis of 6-phosphogluconolactone to 6-phosphogluconate.
Step 2 of 3: Probable 6-phosphogluconolactonase 2, gene Os07g0604000, UniProt Q6Z4H0, EC 3.1.1.31
  6-phospho-D-glucono-1,5-lactone + H2O = 6-phospho-D-gluconate + H(+) [RHEA:12556]
Step 2 of 3: Probable 6-phosphogluconolactonase 3, chloroplastic, gene Os08g0547100, UniProt Q6Z9C3, EC 3.1.1.31
  6-phospho-D-glucono-1,5-lactone + H2O = 6-phospho-D-gluconate + H(+) [RHEA:12556]
  Location: Plastid, chloroplast
  Function: Hydrolysis of 6-phosphogluconolactone to 6-phosphogluconate.
Step 2 of 3: Probable 6-phosphogluconolactonase 4, chloroplastic, gene Os09g0529100, UniProt Q69NG5, EC 3.1.1.31
  6-phospho-D-glucono-1,5-lactone + H2O = 6-phospho-D-gluconate + H(+) [RHEA:12556]
  Location: Plastid, chloroplast
Step 3 of 3: 6-phosphogluconate dehydrogenase, decarboxylating 1, gene G6PGH1 (Os06g0111500), UniProt Q9LI00, EC 1.1.1.44
  6-phospho-D-gluconate + NADP(+) = D-ribulose 5-phosphate + CO2 + NADPH [RHEA:10116]
  Location: Cytoplasm
  Function: Catalyzes the oxidative decarboxylation of 6-phosphogluconate to ribulose 5-phosphate and CO(2), with concomitant reduction of NADP to NADPH.
Step 3 of 3: 6-phosphogluconate dehydrogenase, decarboxylating 2, chloroplastic, gene G6PGH2 (Os11g0484500), UniProt Q2R480, EC 1.1.1.44
  6-phospho-D-gluconate + NADP(+) = D-ribulose 5-phosphate + CO2 + NADPH [RHEA:10116]
  Location: Plastid, chloroplast

Sub-pathway: D-xylulose 5-phosphate from D-ribulose 5-phosphate (non-oxidative stage)
Step 1 of 1: Ribulose-phosphate 3-epimerase, cytoplasmic isoform, gene Os09g0505700, UniProt Q9SE42, EC 5.1.3.1
  D-ribulose 5-phosphate = D-xylulose 5-phosphate [RHEA:13677]
  Cofactors: Co(2+), Fe(2+), Mn(2+), Zn(2+)
  Location: Cytoplasm
